Source: MetaCyc pathway diagram

Processes:
1. 2 a reduced [NADPH-hemoprotein reductase] + L-trihomomethionine + 2 O2 => (E)-6-(methylsulfanyl)hexanal oxime + 2 an oxidized [NADPH-hemoprotein reductase] + CO2 + 3 H2O
   catalysed by: CYP79F1
2. O2 + (E)-6-(methylsulfanyl)hexanal oxime + a reduced [NADPH-hemoprotein reductase] => an oxidized [NADPH-hemoprotein reductase] + H2O + 1-(methylsulfanyl)-6-aci-nitrohexane
3. glutathione + 1-(methylsulfanyl)-6-aci-nitrohexane => (E)-1-(glutathion-S-yl)-N-hydroxy-ω-(methylsulfanyl)hexan-1-imine + H2O
4. H2O + (E)-1-(glutathion-S-yl)-N-hydroxy-ω-(methylsulfanyl)hexan-1-imine => (E)-1-(L-cysteinylglycin-S-yl)-N-hydroxy-ω-(methylsulfanyl)hexan-1-imine + glu
   catalysed by: AT4G30530
5. H2O + (E)-1-(L-cysteinylglycin-S-yl)-N-hydroxy-ω-(methylsulfanyl)hexan-1-imine => (E)-1-(L-cystein-S-yl)-N-hydroxy-ω-(methylsulfanyl)hexan-1-imine + gly
6. (E)-1-(L-cystein-S-yl)-N-hydroxy-ω-(methylsulfanyl)hexan-1-imine + H2O => ammonium + (E)-N-hydroxy-6-(methylsulfanyl)heximidothioate + pyruvate
   catalysed by: AT2G20610
7. (E)-1-(L-cysteinylglycin-S-yl)-N-hydroxy-ω-(methylsulfanyl)hexan-1-imine + H2O => L-seryl-glycine + (E)-N-hydroxy-6-(methylsulfanyl)heximidothioate
   catalysed by: AT2G20610
8. (E)-N-hydroxy-6-(methylsulfanyl)heximidothioate + UDP-α-D-glucose => UDP + H+ + 5-(methylsulfanyl)pentyl-desulfoglucosinolate
   catalysed by: UGT74B1
9. PAPS + 5-(methylsulfanyl)pentyl-desulfoglucosinolate => H+ + 5-(methylthio)pentyl-glucosinolate + 3',5'-ADP
   catalysed by: AtST5c; AtST5b
10. H+ + O2 + 5-(methylthio)pentyl-glucosinolate + NADPH => H2O + NADP+ + 5-(methylsulfinyl)pentyl-glucosinolate
   catalysed by: glucosinolate S-oxygenase 2; glucosinolate S-oxygenase 4; glucosinolate S-oxygenase 3; glucosinolate S-oxygenase 1
11. O2 + 5-(methylsulfinyl)pentyl-glucosinolate => 4-pentenyl-glucosinolate + methanesulfonate + H+
   catalysed by: ω-(methylsulfinyl)alkyl glucosinolate dioxygenase

The pathway described above is: glucosinolate biosynthesis from trihomomethionine

Identifier: PWYQT-4472
